A KEGG ortholog group

## Pathways
  Protein digestion and absorption (map04974)

## Functional classification
  KEGG Orthology (KO) > Brite Hierarchies > Protein families: signaling and cellular processes > Transporters
  Transporters > Solute carrier family (SLC) > SLC7: Cationic amino acid transporter/glycoprotein-associated

This ortholog is solute carrier family 7 (L-type amino acid transporter), member 8.
KEGG ortholog K13781
Symbol: SLC7A8, LAT2

## Genes in model organisms
  Homo sapiens (human): SLC7A8
  Mus musculus (house mouse): Slc7a8
  Drosophila melanogaster (fruit fly): CG1607
  Caenorhabditis elegans (nematode): aat-1, aat-3
  Rattus norvegicus (rat): Slc7a8
  Danio rerio (zebrafish): slc7a8a, slc7a8b

## Cross-references
  GO: 0015175
  TC: 2.A.3.8.6 2.A.3.8.20

## References
  Rossier G et al. LAT2, a new basolateral 4F2hc/CD98-associated amino acid transporter of kidney and intestine. J Biol Chem 274:34948-54 (1999) doi:10.1074/jbc.274.49.34948
  Palacin M et al. The genetics of heteromeric amino acid transporters. Physiology (Bethesda) 20:112-24 (2005) doi:10.1152/physiol.00051.2004
